MNXR202501: reaction in the MetaNetX namespace

Reaction: reduced [NADPH--hemoprotein reductase] (MNXM1090405) + dodecanoate (MNXM402) + O2 (MNXM735438) = oxidized [NADPH--hemoprotein reductase] (MNXM1090406) + 3-hydroxydodecanoate (MNXM1369063) + H2O (WATER)
Not balanced or not checked.

The same reaction in each source database:
- Rhea 76719: dodecanoate + reduced [NADPH--hemoprotein reductase] + O2 = 3-hydroxydodecanoate + oxidized [NADPH--hemoprotein reductase] + H2O + H(+)
